Fhit (MGI:MGI:1277947)
GO-CAM causal activity model. Organism: Mus musculus.

Annotated activities:
- Fhit acts causally upstream of or within DNA replication [PMID 15254237]